Relations of Homo sapiens MAPKAPK5 in PhosphoSitePlus, through Pathway Commons

MAPKAPK5 changes the state of DNAJB1 [PMID 23312004, 24309468, 25850435, 27251275]; KALRN [PMID 22508986].
MAPKAPK5 controls phosphorylation of DNAJB1 [PMID 23312004, 24309468, 25850435, 27251275]; KALRN [PMID 22508986]; NFE2L2 [PMID 19668370, 37126714]; RHEB [PMID 21336308]; SEPTIN8 [PMID 22649572]; TH [PMID 1680128, 7901013, 9553069, 9920892, 11359875, 12421349 and 14 more]; TP53 [PMID 1406679, 9363941, 9744860, 9925639, 10581258, 10606744 and 63 more].
MAPKAPK5 has its phosphorylation controlled by MAPK1 [PMID 9628874, 17254968, 18669648, 19690332, 20734105, 21983960 and 6 more]; MAPK11 [PMID 9628874, 17254968, 18669648, 19690332, 20734105, 21983960 and 6 more]; MAPK14 [PMID 9628874, 17254968, 18669648, 19690332, 20734105, 21983960 and 6 more]; MAPK9 [PMID 9628874, 17254968, 18669648, 19690332, 20734105, 21983960 and 6 more]; PRKACA [PMID 17947239, 19166925, 20734105, 20849292]; TLK1 [PMID 21712546, 23186163, 23312004, 23749302, 24719451, 25159151 and 3 more].
MAPKAPK5 has its state changed by MAPK11 [PMID 9628874, 17254968, 18669648, 19690332, 20734105, 21983960 and 6 more]; MAPK14 [PMID 9628874, 17254968, 18669648, 19690332, 20734105, 21983960 and 6 more].